SLC25A13 (solute carrier family 25, member 13 (citrin))
Signalling relations curated in SPIKE. Organism: Homo sapiens.

- Upstream: MYC activates (+) SLC25A13 by transcription regulation. MYC putative target genes [Zeller 2006, PMID 17093053]